NR3C1 (nuclear receptor subfamily 3 group C member 1) (part 2 of 2)
Homo sapiens, CollecTRI2

Regulator class: DNA-binding transcription factor
Content: signed links from curated resources and from text mining of abstracts (ExTRI2); counts in brackets are statements of an increase or a decrease

Activated targets, continued:
- TIMELESS: SIGNOR (2 up, 0 down); PMID 19805059
- TIMP1 (TIMP metallopeptidase inhibitor 1): ExTRI2, GEREDB (3 up, 1 down); PMID 19629637, 27113051
- TINF2: NTNU Curated; PMID 23342266
- TJP1: ExTRI2; PMID 25757751
- TLR2: ExTRI2, NTNU Curated (10 up, 0 down); PMID 15143169, 35189144, 37863662, 33369003
- TLR9: ExTRI2; PMID 29934589
- TNC: ExTRI2; PMID 25666906
- TNFAIP3: ExTRI2 (4 up, 1 down); PMID 24500711, 28283576, 27076634
- TNFRSF11A: GEREDB; PMID 16614077
- TNFRSF11B: ExTRI2, GEREDB (3 up, 0 down); PMID 16614077, 27338645
- TNFRSF18: ExTRI2 (3 up, 0 down); PMID 15262900
- TNFSF11: ExTRI2, GEREDB (10 up, 2 down); PMID 16614077, 33494362, 24431282, 31675485, 21715325, 15449141, 18787189
- TRIM63: ExTRI2, SIGNOR, GEREDB, NTNU Curated (14 up, 0 down); PMID 18612045, 18615595, 19059383, 20065017, 37109470, 28246104, 17003238, 17622304
- TRPV1: ExTRI2; PMID 31302096
- TSC22D3: ExTRI2, GOA, SIGNOR, NTNU Curated (31 up, 3 down); PMID 17081986, 9430225, 23183181, 21641918, 22771494, 23717665, 25972147, 30522007 and 45 more
- TTR: ExTRI2; PMID 22371232
- TXN: ExTRI2; PMID 3965467
- UBE2B: ExTRI2; PMID 10631091
- UCP3: ExTRI2 (2 up, 1 down); PMID 11254472, 17884810, 12721157
- UGT1A1: ExTRI2, TRRUST, SIGNOR, GEREDB, NTNU Curated (29 up, 0 down); PMID 18172616, 15557560, 16817017, 19541828, 16360646, 17530442, 8638651, 16399345 and 5 more
- VDR: ExTRI2, GEREDB (4 up, 0 down); PMID 20885999, 20398752, 21868377, 27141101, 20006981
- VLDLR: ExTRI2, NTNU Curated; PMID 11960750
- WWOX (WW domain containing oxidoreductase): ExTRI2; PMID 37615513
- XDH: ExTRI2 (3 up, 0 down); PMID 8920983, 17370312
- YAP1: ExTRI2 (2 up, 0 down); PMID 33352739, 28102225, 34970541
- ZBTB16: ExTRI2 (3 up, 0 down); PMID 25333514, 37902007, 22802086, 6553161, 28428441
- ZFP36: ExTRI2 (3 up, 0 down); PMID 28283576, 36430156, 15710351

Repressed targets (262):
- NOS3: ExTRI2 (7 up, 5 down); PMID 26242202, 25135720, 11984591, 12464678, 24749543, 21047628, 12682725, 10557325
- SET: ExTRI2; PMID 18096310
- SRF: TRRUST; PMID 17016446
- NR4A3: ExTRI2, SIGNOR (0 up, 4 down); PMID 15591535, 23897430
- CCL2: ExTRI2, CytReg (4 up, 6 down); PMID 27076634, 17276989, 22801372, 9625780, 16518329, 23025717, 15187150, 35990936 and 3 more
- PTHLH: ExTRI2, GEREDB, NTNU Curated (1 up, 1 down); PMID 9397964, 21402056, 12729473
- MYC: ExTRI2, NTNU Curated (2 up, 4 down); PMID 10976916, 29158265, 2659598, 7859735, 8394364, 1314075
- GCGR: ExTRI2; PMID 14747292
- IL11: ExTRI2, NTNU Curated (0 up, 3 down); PMID 21931225, 21233489, 28375666
- MAP2K7: ExTRI2; PMID 35316097
- ARG2: ExTRI2; PMID 18556366, 22510373
- HSF1: ExTRI2 (1 up, 3 down); PMID 11463862, 14673132
- NR1H4: ExTRI2; PMID 30720089
- STAR: ExTRI2 (1 up, 5 down); PMID 18596066, 37853416, 29902490, 20075416, 35246761, 11133671
- IBSP (integrin binding sialoprotein): ExTRI2 (1 up, 1 down); PMID 7601099, 9084640
- CSF2: ExTRI2, CytReg, NTNU Curated (4 up, 7 down); PMID 11509589, 15826950, 21734258, 17596271, 10397691, 11941315, 10549054, 27857212
- FABP4 (fatty acid binding protein 4): ExTRI2 (1 up, 2 down); PMID 23805908
- EREG: ExTRI2; PMID 18367190
- POMC: ExTRI2, NTNU Curated (2 up, 36 down); PMID 2167656, 11174853, 17043312, 2586521, 2626052, 2998878, 3326882, 8386673 and 30 more
- MTOR (mechanistic target of rapamycin kinase): ExTRI2 (1 up, 3 down); PMID 26408078, 37829407, 35340241, 30429451, 29876006
- HSD17B3: ExTRI2; PMID 24424066
- ALDH3A1: ExTRI2 (0 up, 2 down); PMID 10101022
- UCP1: ExTRI2, GEREDB (1 up, 2 down); PMID 11254472, 25085924
- NFKB1: TRRUST, SIGNOR (0 up, 4 down); PMID 17016446, 8639160
- TSLP (thymic stromal lymphopoietin): ExTRI2 (0 up, 2 down); PMID 35409338, 23222642
- NR4A2: ExTRI2, SIGNOR (1 up, 4 down); PMID 15591535, 17986226
- AGER (advanced glycosylation end-product specific receptor): ExTRI2; PMID 29350771
- IL13: ExTRI2, CytReg (2 up, 3 down); PMID 18028994, 14623117, 15826950
- SELENOP: NTNU Curated; PMID 19513589
- CCL5 (C-C motif chemokine ligand 5): ExTRI2, GEREDB (0 up, 4 down); PMID 8977128, 12130681, 10549054
- GSK3B: ExTRI2; PMID 33665240
- IL17A: ExTRI2, GEREDB (1 up, 2 down); PMID 20003332, 25676786
- MAPK1: ExTRI2 (1 up, 2 down); PMID 21784148, 17016446, 29789551
- VEGFC: ExTRI2 (1 up, 1 down); PMID 17062674
- AQP4: ExTRI2 (1 up, 1 down); PMID 30607477
- LGALS1: ExTRI2 (0 up, 4 down); PMID 31328390
- SSTR2: ExTRI2 (3 up, 2 down); PMID 35058882
- MAFA: ExTRI2 (0 up, 2 down); PMID 26287126
- IGFBP5: ExTRI2; PMID 16339387
- CD40LG: ExTRI2, GEREDB (2 up, 1 down); PMID 11160161, 22851303
- SLC6A3: ExTRI2 (1 up, 1 down); PMID 28458039, 15945060
- MAPK14: ExTRI2 (0 up, 2 down); PMID 35316097, 29789551
- ITGAM: ExTRI2 (1 up, 1 down); PMID 37566177, 10837366
- MDM2: ExTRI2 (0 up, 2 down); PMID 12897156
- RELA: ExTRI2, GEREDB (0 up, 4 down); PMID 9442377, 12734399, 9261164, 14551261, 10935546
- SMAD3: ExTRI2 (0 up, 2 down); PMID 10518526, 27355192
- PLAUR (plasminogen activator, urokinase receptor): ExTRI2; PMID 15011750, 9191470
- MMP13: ExTRI2; PMID 12481024
- BAG2: ExTRI2; PMID 31462891
- MAPK4: ExTRI2; PMID 33088477
- GATA1: ExTRI2; PMID 8502237
- ETS1: TRRUST, DoRothEA_A (0 up, 2 down); PMID 17016446
- SFTPB: ExTRI2 (1 up, 1 down); PMID 2924687, 21398497
- INS: ExTRI2, NTNU Curated (1 up, 5 down); PMID 17150186, 37863964, 11229437, 16725041, 26287126
- WNT16: ExTRI2 (0 up, 2 down); PMID 29880826
- EGR1: ExTRI2 (1 up, 1 down); PMID 16420282, 1417981, 20368707
- HTR2A (5-hydroxytryptamine receptor 2A): ExTRI2, GEREDB, NTNU Curated (2 up, 4 down); PMID 11174015, 20941551, 7476030, 36100039, 19379741
- CXCR2: ExTRI2 (2 up, 3 down); PMID 8265763, 37738419, 24948701, 29497426, 7207514
- NOS1: ExTRI2; PMID 15276881
- MC2R: ExTRI2; PMID 24761151
- PDE4B: ExTRI2; PMID 30413022
- CXCL6: ExTRI2 (1 up, 1 down); PMID 29965797, 25064128
- RUNX1: ExTRI2; PMID 19377049
- SIGMAR1: ExTRI2; PMID 27741227
- ABCA1: ExTRI2, GEREDB, NTNU Curated (1 up, 2 down); PMID 16254209
- CX3CL1: ExTRI2; PMID 18230685
- CYP1B1: ExTRI2; PMID 9804617
- CRH: ExTRI2, TFactS, NTNU Curated (11 up, 35 down); PMID 22232675, 10517666, 15112058, 18006628, 23671328, 24065704, 24346134, 8491092 and 28 more
- MIR99A: ExTRI2; PMID 27340920
- AHI1: ExTRI2; PMID 33782379
- PTGES: ExTRI2 (0 up, 2 down); PMID 34252545
- DEFB4A: ExTRI2, NTNU Curated (0 up, 2 down); PMID 17645739
- SOX11: ExTRI2; PMID 21988716
- TP53: ExTRI2, TRRUST (3 up, 5 down); PMID 17016446, 28755014, 12039857, 16002560, 24736075, 23773821, 33371687, 12519780 and 2 more
- CDK4: ExTRI2, TRRUST (0 up, 2 down); PMID 9154817
- DNMT3A (DNA methyltransferase 3 alpha): ExTRI2 (1 up, 1 down); PMID 37972751, 30852742, 28801263
- PDX1: ExTRI2, NTNU Curated (0 up, 4 down); PMID 23274887, 9111329
- LRP1: ExTRI2; PMID 35127380
- GCH1: ExTRI2, GEREDB (1 up, 1 down); PMID 14668561, 24749543
- CD44: ExTRI2 (1 up, 1 down); PMID 19997594, 32850423
- BGLAP: ExTRI2, HTRI, TRRUST, NTNU Curated, DoRothEA_A (0 up, 15 down); PMID 9303434, 9388207, 8213259, 2038339, 8218210, 27901049, 30841579, 9261112 and 4 more
- BCL2: ExTRI2, NTNU Curated (8 up, 9 down); PMID 10373553, 37370761, 26483423, 35734930, 20015838, 30694908, 27452798, 32333135 and 7 more
- JUN: ExTRI2, SIGNOR, GEREDB, NTNU Curated (3 up, 18 down); PMID 8639160, 9731701, 20499359, 2169353, 22622902, 18535250, 26280733, 8703946 and 2 more
- MAPK9: ExTRI2; PMID 22585571
- ALOX15B: ExTRI2, GEREDB, NTNU Curated (1 up, 3 down); PMID 20428779
- PLAT: ExTRI2 (1 up, 1 down); PMID 27690691, 3126194, 15963473, 8995310
- IVL: ExTRI2 (3 up, 1 down); PMID 24515279
- FASLG: ExTRI2, NTNU Curated (0 up, 5 down); PMID 16770006, 12645856
- KRT16: ExTRI2; PMID 15644206
- EGFR (epidermal growth factor receptor): ExTRI2, GEREDB (1 up, 1 down); PMID 20885999, 33806040, 23821666
- HGF: ExTRI2; PMID 25666906
- RPS6KB1 (ribosomal protein S6 kinase B1): ExTRI2; PMID 11705993
- GCG: ExTRI2; PMID 25700603, 1705169
- NCAN: ExTRI2; PMID 18618653
- HSP90AB1: ExTRI2 (0 up, 2 down); PMID 7734402
- FOS: ExTRI2, GEREDB, NTNU Curated (6 up, 7 down); PMID 9804760, 8036015, 8733011, 1314076, 16850320, 8890955, 12629527, 17935973 and 9 more
- OGG1: ExTRI2; PMID 37481827
- RARRES2: ExTRI2; PMID 19939912
- NR1D1: ExTRI2, GEREDB (0 up, 6 down); PMID 11014236, 30659595, 37404374
- MUC5AC: ExTRI2, NTNU Curated (0 up, 11 down); PMID 16239644, 22798432, 18957283, 24333449
- DCN: ExTRI2; PMID 10084970
- FRMD6: ExTRI2; PMID 37524209
- SLC22A12: ExTRI2; PMID 31519697
- NR5A1: ExTRI2 (0 up, 2 down); PMID 35246761, 30821590
- SLC7A5: ExTRI2; PMID 26094588
- IL33: ExTRI2; PMID 11969362
- ITGA4: ExTRI2; PMID 10837366
- NR1H3: ExTRI2, NTNU Curated (1 up, 3 down); PMID 14680824, 31513924
- PLA2G2A: ExTRI2 (1 up, 1 down); PMID 9605513
- MT2A: ExTRI2, NTNU Curated (3 up, 1 down); PMID 23508109, 23994556, 21127044, 19595997, 2983311, 26088140
- POU5F1: ExTRI2 (1 up, 1 down); PMID 32850423, 31182783
- STAT1: ExTRI2, TRRUST (0 up, 2 down); PMID 17016446, 29746256, 35011674
- NR4A1: ExTRI2, SIGNOR (2 up, 3 down); PMID 15591535, 32893529, 12629527, 3267207
- KDR: ExTRI2; PMID 21647420, 23773821
- PLA2G1B: ExTRI2 (3 up, 3 down); PMID 19293335, 9605513, 9221748, 7473799, 8013064, 19451694
- RACK1: ExTRI2 (0 up, 3 down); PMID 25626076, 30862604, 28373129, 24462857, 34621174, 21820043
- AKR1B10 (aldo-keto reductase family 1 member B10): ExTRI2 (0 up, 2 down); PMID 15358674
- VCAN: ExTRI2 (0 up, 5 down); PMID 24053134, 31958317, 12495930
- NR3C1: HTRI, TRRUST, NTNU Curated (1 up, 1 down); PMID 16263717, 14684580, 22516378, 9022717, 20419394, 11038247, 20018896
- SLC12A1: ExTRI2 (1 up, 1 down); PMID 31863073, 31474871
- NOTCH1: ExTRI2; PMID 22846929
- CHIA: ExTRI2 (1 up, 1 down); PMID 24965772, 17901120
- HES1: ExTRI2, GEREDB, NTNU Curated (0 up, 3 down); PMID 18762022, 24300895
- F3: ExTRI2; PMID 23248291
- RUNX2: ExTRI2, NTNU Curated (0 up, 3 down); PMID 22422618
- IL1R2: ExTRI2; PMID 21467220
- TNF: ExTRI2, GEREDB (2 up, 11 down); PMID 15289446, 15956716, 16557033, 35685285, 19281808, 31511352, 35120589, 21467220 and 6 more
- VIM: ExTRI2; PMID 21245955
- CRHR1: ExTRI2; PMID 9570818
- SLC31A1: ExTRI2 (2 up, 1 down); PMID 36829476
- SST: ExTRI2, NTNU Curated; PMID 7914402, 33386994, 4042964
- FOSB: ExTRI2 (0 up, 2 down); PMID 17935973
- RER1: ExTRI2; PMID 37494768
- ELK1: TRRUST; PMID 17016446
- CYP2S1: ExTRI2; PMID 22155357
- ATF2: ExTRI2, TRRUST, DoRothEA_A (0 up, 3 down); PMID 17016446, 18535250
- HIF1A: ExTRI2 (2 up, 2 down); PMID 33594318, 32047474, 26825173, 37963392
- PENK (proenkephalin): ExTRI2, GEREDB, NTNU Curated (0 up, 2 down); PMID 7755638
- RGS4: ExTRI2; PMID 23563581
- SMOC1: ExTRI2; PMID 33359650
- IL12B: ExTRI2 (0 up, 3 down); PMID 12444143, 8902882, 9596674, 25202013
- CCND3: ExTRI2, TRRUST (0 up, 2 down); PMID 9154817
- KLF4: ExTRI2; PMID 31306741
- S100A6: ExTRI2; PMID 17003286
- MERTK (MER proto-oncogene, tyrosine kinase): ExTRI2 (1 up, 1 down); PMID 34343616, 29997111
- CREB1: ExTRI2, GEREDB (2 up, 3 down); PMID 11927185, 12727214, 17015467, 26598419, 33100225, 36293309
- CXCL3: ExTRI2; PMID 29350771
- SMN1: ExTRI2; PMID 27355192
- LOX: ExTRI2 (0 up, 2 down); PMID 27533889
- IFNB1: ExTRI2; PMID 12946655
- SIRT7: ExTRI2; PMID 33025360
- VSTM2A: ExTRI2; PMID 33196296
- IFNG: ExTRI2, GEREDB (2 up, 10 down); PMID 20003332, 25676786, 17215482, 19217938, 23868404, 9429439, 24886966, 33219395 and 3 more
- NPSR1: ExTRI2; PMID 25788677
- NPHS1: ExTRI2 (1 up, 1 down); PMID 31306741, 21695412
- GATA2: ExTRI2 (0 up, 4 down); PMID 30615908
- ADORA2A: ExTRI2; PMID 26261018
- POU2F1: ExTRI2; PMID 1406672
- RSAD2: ExTRI2 (1 up, 1 down); PMID 33359650, 36674967
- SLCO2B1: ExTRI2; PMID 33827559
- ESR1: ExTRI2, NTNU Curated (0 up, 3 down); PMID 12130562, 23444138, 31340854
- KCNA3: ExTRI2, NTNU Curated (0 up, 2 down); PMID 24013726
- HTR1A: ExTRI2, TFactS, NTNU Curated (0 up, 8 down); PMID 20100814, 11278286, 9191104, 23434290, 23022993, 24362954, 19766402, 16453979 and 1 more
- NGF: ExTRI2 (1 up, 1 down); PMID 17098367, 17208231, 25878713
- GSTA2: GEREDB; PMID 11502894
- MMP9: ExTRI2, GEREDB, NTNU Curated (4 up, 16 down); PMID 10597035, 9488041, 18722610, 15578335, 30453830, 30734664, 18727644, 27637385 and 5 more
- MMP2: ExTRI2; PMID 24722316
- AICDA: ExTRI2; PMID 24239615
- GJA5: ExTRI2 (2 up, 1 down); PMID 37813207
- TLR4 (toll like receptor 4): ExTRI2 (2 up, 3 down); PMID 34580342, 21383592, 27012709, 33369003, 37566177, 29350771
- CXCL8: ExTRI2, CytReg, NTNU Curated (5 up, 19 down); PMID 15879558, 27371733, 1592440, 19307749, 21474440, 24500711, 15355994, 12481024 and 9 more
- CELA1: ExTRI2; PMID 17901120
- ESR2: ExTRI2; PMID 35643536
- ITGB6: ExTRI2 (0 up, 2 down); PMID 26861876
- BDNF: ExTRI2, GEREDB, NTNU Curated (11 up, 19 down); PMID 12853419, 28403881, 30578973, 24636513, 28477983, 19074532, 19644729, 25611431 and 21 more
- CGA: ExTRI2, GEREDB, NTNU Curated (3 up, 1 down); PMID 18403486
- PTX3: ExTRI2; PMID 18703503, 25552549
- ATP1A1: ExTRI2; PMID 18801933
- MIR100 (microRNA 100): ExTRI2; PMID 27340920
- AKT1: ExTRI2 (5 up, 8 down); PMID 35316097, 27012709, 17389505, 23773821, 14615607, 17008323, 37080971, 12464678 and 5 more
- TACR1: ExTRI2; PMID 1702421
- IL6: ExTRI2, CytReg, NTNU Curated (10 up, 40 down); PMID 27371733, 19436110, 1871124, 21474440, 2233715, 8175711, 8290595, 11459775 and 30 more
- SQSTM1: ExTRI2; PMID 30215534
- GJA1: ExTRI2 (0 up, 2 down); PMID 26914606
- PYGB: ExTRI2; PMID 36685006
- TREM2: ExTRI2; PMID 34343616
- CRP: ExTRI2, NTNU Curated (1 up, 1 down); PMID 19624831, 9395482, 15276593
- KDM6B: ExTRI2; PMID 28338398
- GBA3: ExTRI2; PMID 34197882
- HSPA4: ExTRI2, NTNU Curated (0 up, 4 down); PMID 14673132, 15862954
- CTSD: ExTRI2 (0 up, 2 down); PMID 37249374, 37743032
- CCL11: ExTRI2, CytReg, NTNU Curated (1 up, 3 down); PMID 15531761, 10549054
- ATP1B1: HTRI, TRRUST, SIGNOR, GEREDB, DoRothEA_A (0 up, 5 down); PMID 9694812, 11216640, 10329476
- ATF3: ExTRI2; PMID 27573240
- SREBF1: ExTRI2 (1 up, 3 down); PMID 37702262, 25179821, 30776459, 29302209, 35614477, 37853932
- FGF2: ExTRI2, GEREDB, NTNU Curated (1 up, 1 down); PMID 12853419, 21988716
- MYOD1: ExTRI2; PMID 18296633
- MIR15B: ExTRI2 (1 up, 1 down); PMID 28523344, 25327840
- LHCGR: ExTRI2 (1 up, 2 down); PMID 36293309, 36499341
- ICAM1: ExTRI2, NTNU Curated (0 up, 6 down); PMID 7659084, 1279685, 7907090, 9212062, 30006609, 14652681, 10549054
- IL1A: ExTRI2, CytReg, GEREDB (1 up, 3 down); PMID 27076634, 27371733, 10465310, 38117084, 2826581
- CDK6: ExTRI2, TRRUST, DoRothEA_A (0 up, 4 down); PMID 9154817, 31340854
- RUNX1T1: ExTRI2; PMID 19377049
- CYP1A2: ExTRI2 (1 up, 1 down); PMID 18177856, 23603339
- SLC12A3 (solute carrier family 12 member 3): ExTRI2 (2 up, 1 down); PMID 31588796, 31474871
- HLA-C: ExTRI2; PMID 17624386
- MYLK: ExTRI2, NTNU Curated (0 up, 3 down); PMID 17068119
- GFAP: ExTRI2, GEREDB; PMID 7956913, 18618653, 37566177
- SERPINA6: ExTRI2, GEREDB (1 up, 6 down); PMID 10509797, 25335188, 20037160, 18000309
- NPAS4: ExTRI2 (1 up, 5 down); PMID 23020797, 26222956, 36835393, 31041873
- MLPH: ExTRI2 (1 up, 2 down); PMID 34413386, 37218931
- STC1: ExTRI2 (1 up, 1 down); PMID 11739016, 24424066
- DNMT1: ExTRI2; PMID 28801263
- ADA (adenosine deaminase): ExTRI2 (2 up, 1 down); PMID 34285713
- CCND1: ExTRI2, TRRUST, NTNU Curated (0 up, 6 down); PMID 18097517, 16644723, 31255724, 31340854
- IL5: ExTRI2, CytReg, GEREDB, NTNU Curated (3 up, 5 down); PMID 18028994, 15826950, 27081784
- SLC2A1: ExTRI2, GEREDB (1 up, 1 down); PMID 10199793, 34399087, 31765739
- AFP: ExTRI2, TFactS, GEREDB, NTNU Curated (0 up, 2 down); PMID 1708774, 1723485, 2473929, 7517187
- CRABP2: ExTRI2; PMID 20228061
- CDKN2A: ExTRI2, NTNU Curated (1 up, 2 down); PMID 21390332, 21368868
- CDK2: ExTRI2; PMID 31340854, 21483429
- GNRH1: ExTRI2 (0 up, 6 down); PMID 7825918, 8702778, 9891005, 16498266
- TXNIP: ExTRI2 (3 up, 3 down); PMID 22246375, 36105196, 25639671, 16301999, 29894818
- MMP1: ExTRI2 (0 up, 2 down); PMID 9488041, 15698539
- CCNL2: ExTRI2; PMID 9154817
- SLC6A4: ExTRI2 (2 up, 1 down); PMID 18496518, 24021805
- PTK2B: ExTRI2 (1 up, 1 down); PMID 27012709, 18682536
- EDN1: ExTRI2, NTNU Curated (1 up, 1 down); PMID 19638349, 22209709, 22510373, 32231591
- HSD3B1: ExTRI2; PMID 20075416, 30821590, 23831357
- TPH1: ExTRI2; PMID 26901633
- AVP: ExTRI2 (1 up, 3 down); PMID 10082835, 1407382, 10804224, 15583474, 10221349, 8840086
- PRL: ExTRI2, NTNU Curated (2 up, 7 down); PMID 9426156, 2744462, 8821626, 22064387, 8255389, 8504732, 18379123, 28125591 and 1 more
- SNAI1: ExTRI2 (1 up, 1 down); PMID 32850423, 23756710
- CCND2: ExTRI2; PMID 27302109
- IL2: ExTRI2, GEREDB, NTNU Curated (0 up, 10 down); PMID 9510064, 2159467, 1569395, 1740658, 10566649
- PRKCA: ExTRI2; PMID 17873323
- MIR138-1: ExTRI2; PMID 26820676
- FSCN1: ExTRI2; PMID 10026156
- MUC2: ExTRI2; PMID 10903904
- CTNNB1: ExTRI2 (2 up, 3 down); PMID 34308664, 17008323, 32850423, 16644723
- CYP2R1: ExTRI2 (0 up, 2 down); PMID 30833469
- CYP26A1: ExTRI2 (0 up, 2 down); PMID 35789854
- IL15: ExTRI2; PMID 27081784
- SCARB1: ExTRI2, NTNU Curated (1 up, 3 down); PMID 20463057, 34337361
- SLC15A2 (solute carrier family 15 member 2): ExTRI2; PMID 35110509
- MDK (midkine): ExTRI2, GEREDB (1 up, 8 down); PMID 16534186, 17901120, 12495930, 24053134
- UGDH (UDP-glucose 6-dehydrogenase): ExTRI2 (0 up, 2 down); PMID 32767431
- S100G: ExTRI2; PMID 16219669
- CD274: ExTRI2 (1 up, 1 down); PMID 34873175
- TPH2: ExTRI2 (0 up, 5 down); PMID 29174640, 17622221, 26901633
- NOS2: ExTRI2, GEREDB (2 up, 4 down); PMID 14630699, 8569701, 25135720, 17711694, 25299055, 15850669, 11198361
- MMP3: GEREDB; PMID 18174358
- VEGFA: ExTRI2 (12 up, 10 down); PMID 37963392, 12601049, 19284324, 34411824, 17008323, 16707595, 25687497, 18485896 and 6 more
- IL1B (interleukin 1 beta): ExTRI2, CytReg, GEREDB, NTNU Curated (2 up, 13 down); PMID 27371733, 18174358, 24500711, 7593467, 19877072, 19281808, 11908924, 27998979 and 7 more
- PRLR: ExTRI2; PMID 9426156
- CX3CR1: ExTRI2; PMID 34343616
- SFTPA1: ExTRI2, GEREDB (1 up, 6 down); PMID 17003084, 18079322, 14633512
- SCN9A: ExTRI2 (1 up, 2 down); PMID 34337820, 18485418
- MIR23A: ExTRI2 (1 up, 1 down); PMID 28523344
- NR3C2: ExTRI2, GEREDB (2 up, 4 down); PMID 8382376, 37578563, 12447992, 21820034, 15591147, 21354648, 31520960, 10554201
- NFE2L2 (NFE2 like bZIP transcription factor 2): ExTRI2 (2 up, 3 down); PMID 27452798, 28314773, 35087512, 34575034
- TRH: ExTRI2, NTNU Curated (1 up, 3 down); PMID 20136691, 25283355, 18427988, 28063130, 31438781, 4042964

Targets with no sign in the literature, given a positive sign by the database's default rules (202):
- ABCG1: ExTRI2; PMID 16254209
- ACAT1: NTNU Curated; PMID 15353128
- ADH1B: ExTRI2; PMID 2210383
- AHSG: ExTRI2; PMID 16619302
- AKAP12: ExTRI2; PMID 28428441
- AKR1C2: ExTRI2; PMID 33675863
- ALOX12 (arachidonate 12-lipoxygenase, 12S type): GEREDB; PMID 7575678
- AMACR: ExTRI2, GEREDB; PMID 17016446
- AMPD2: ExTRI2; PMID 35563440
- ANGPT1: ExTRI2; PMID 18485896
- ANGPTL8: ExTRI2; PMID 27845381
- APLN: ExTRI2; PMID 23549407
- APOD: ExTRI2; PMID 19631715
- APPL2: ExTRI2; PMID 28375666
- ARAF: ExTRI2; PMID 8622887
- ARC (activity regulated cytoskeleton associated protein): ExTRI2; PMID 19074532
- ART3: ExTRI2, GEREDB; PMID 17174066
- ATG3: ExTRI2; PMID 27133904
- BECN1: ExTRI2; PMID 28582465
- BSX: ExTRI2; PMID 23671185
- C1orf116 (chromosome 1 open reading frame 116): ExTRI2; PMID 15525603
- CA2: ExTRI2; PMID 38075021
- CACNA1H: ExTRI2; PMID 29262379
- CALB1: ExTRI2; PMID 22668856
- CALB2 (calbindin 2): ExTRI2; PMID 22668856
- CAMKK1: ExTRI2; PMID 15555640
- CAMKK2 (calcium/calmodulin dependent protein kinase kinase 2): ExTRI2; PMID 15555640
- CCDC80 (coiled-coil domain containing 80): ExTRI2; PMID 34820451
- CD14: ExTRI2; PMID 18004229
- CD79A: ExTRI2; PMID 36067197
- CEMIP: ExTRI2; PMID 37738419
- CHD9: ExTRI2; PMID 16523501
- CLCA1: ExTRI2; PMID 24333449
- CLDN1: ExTRI2; PMID 28674421
- COCH: ExTRI2; PMID 37738419
- COL1A1: ExTRI2; PMID 35749380
- CRY1: ExTRI2; PMID 27725099
- CRYAB: GEREDB, NTNU Curated; PMID 17939115
- CSH1: NTNU Curated; PMID 3004851
- CSH2: ExTRI2; PMID 3004851, 3767304
- CST3: ExTRI2; PMID 31352865, 24648905
- CTLA4: ExTRI2, GEREDB; PMID 10526580
- CYP2C8: ExTRI2, GEREDB, NTNU Curated; PMID 15933212, 11181490, 20214592
- CYP4F3: ExTRI2; PMID 19689247
- DEFB1: NTNU Curated; PMID 20880987
- DEPTOR (DEP domain containing MTOR interacting protein): ExTRI2; PMID 26408078
- DHFR: ExTRI2, GEREDB; PMID 1491690
- DMP1: ExTRI2; PMID 33517471
- DRD3: ExTRI2; PMID 9180218
- E2F1: ExTRI2; PMID 8918469
- EPHX2: ExTRI2; PMID 34948014
- ESRRB: ExTRI2; PMID 17986226
- FGB (fibrinogen beta chain): ExTRI2; PMID 1702418
- FGF23: ExTRI2; PMID 33517471
- FOXA3: ExTRI2; PMID 26957608
- FOXC2: ExTRI2; PMID 37887278, 37508475
- FOXJ1: ExTRI2; PMID 24333449
- FOXP4: ExTRI2; PMID 27076634
- FRZB (frizzled related protein): ExTRI2; PMID 32051336
- FSHB: ExTRI2; PMID 17082263
- FSTL3: ExTRI2; PMID 28125591
- GAD1: ExTRI2; PMID 29855476
- GADD45B: ExTRI2; PMID 34201279
- GAP43: ExTRI2; PMID 9645683
- GATM: ExTRI2; PMID 15548857
- GC: ExTRI2; PMID 34337361
- GCK: ExTRI2; PMID 34731602, 29717618, 36518559
- GGH: ExTRI2; PMID 6453713
- GHRHR: ExTRI2; PMID 9700756
- GLI1: ExTRI2; PMID 32917954
- GLS: ExTRI2; PMID 8638663
- GMFB (glia maturation factor beta): ExTRI2; PMID 37904673
- GPAT3: ExTRI2; PMID 38185063
- GRIP1: ExTRI2; PMID 16362036
- GRM5: ExTRI2; PMID 28629846
- GTF2A1: ExTRI2; PMID 28291257
- HLCS: ExTRI2; PMID 3004851
- HMGCS2 (3-hydroxy-3-methylglutaryl-CoA synthase 2): ExTRI2; PMID 35422905
- HPN: ExTRI2, GEREDB; PMID 17016446
- HRAS (HRas proto-oncogene, GTPase): ExTRI2; PMID 2682459, 8878453
- HRH1: TRRUST, NTNU Curated; PMID 24535227
- HSPA1A: ExTRI2; PMID 24321216
- HSPB1: ExTRI2; PMID 31015126
- HSPB2: ExTRI2, GEREDB, NTNU Curated; PMID 17939115
- IFI16: NTNU Curated; PMID 20086048
- IFNAR2: ExTRI2; PMID 36927455
- IGF1R: ExTRI2; PMID 15011750
- IL1R1: ExTRI2; PMID 29335509, 35970265, 25698726
- IL4R: ExTRI2; PMID 9847438
- IP6K3: NTNU Curated; PMID 23161582
- IRF3: ExTRI2; PMID 16362036
- IRS1: ExTRI2; PMID 23340252
- ITGB2 (integrin subunit beta 2): ExTRI2, GEREDB; PMID 7656158, 9236448
- KISS1: ExTRI2; PMID 35685211, 8090714, 6551793, 31461711
- KRAS: NTNU Curated; PMID 21784148
- KRT1: ExTRI2; PMID 32047899
- KRT17: ExTRI2; PMID 32047899
- LIF: ExTRI2; PMID 8704736, 28375666
- LIPE: ExTRI2; PMID 23253598
- LIPG: ExTRI2; PMID 35745765, 34308280
- LPIN1: ExTRI2; PMID 25179821
- MACROD1: ExTRI2; PMID 12790785
- MAT1A: ExTRI2; PMID 25271158
- MBP: ExTRI2; PMID 7531995
- MED1: ExTRI2; PMID 28291257
- MFGE8: ExTRI2; PMID 28375666
- MIR218-2 (microRNA 218-2): ExTRI2; PMID 34996981
- MIR222 (microRNA 222): ExTRI2; PMID 25327840
- MMP12: ExTRI2; PMID 28125591
- MPG: ExTRI2, NTNU Curated; PMID 8756339
- MT1F: GEREDB; PMID 19575421
- MTR: ExTRI2; PMID 15548857
- MUC16: ExTRI2; PMID 36576891
- MUC4: TRRUST; PMID 11418607
- NAGS: ExTRI2; PMID 34510628
- NAMPT: ExTRI2; PMID 35179955
- NAT1: ExTRI2, NTNU Curated; PMID 22644701
- NAT2: NTNU Curated; PMID 22644701
- NEDD9 (neural precursor cell expressed, developmentally down-regulated 9): ExTRI2; PMID 37224504
- NFAT5: ExTRI2; PMID 33287327
- NPFFR1: ExTRI2; PMID 24412804
- NPVF: ExTRI2; PMID 24412804
- NRIP1: ExTRI2; PMID 10659697, 9649342
- OPRL1: ExTRI2; PMID 14643007
- OXT: TFactS
- PCNA: ExTRI2; PMID 21788604
- PDCD1: ExTRI2; PMID 37738419
- PDE10A: ExTRI2; PMID 31756338
- PDGFB: ExTRI2; PMID 32078184
- PER3: ExTRI2; PMID 30522007
- PFKFB3: ExTRI2; PMID 9731703
- PFKFB4 (6-phosphofructo-2-kinase/fructose-2,6-biphosphatase 4): ExTRI2; PMID 37224504
- PGK1: ExTRI2; PMID 37224504
- PHEX: ExTRI2; PMID 33517471
- PIK3R1: ExTRI2; PMID 28292967
- PLCD1: ExTRI2; PMID 28375666
- PMAIP1: ExTRI2, GEREDB, NTNU Curated; PMID 20156337
- PNLIP: ExTRI2; PMID 34308280
- PNRC1: TRRUST; PMID 10894149
- PPIG: TRRUST; PMID 20482443
- PRG2: ExTRI2; PMID 28125591
- PSORS1C3 (psoriasis susceptibility 1 candidate 3): ExTRI2; PMID 31182783
- PTH: ExTRI2, NTNU Curated; PMID 12370121
- QSOX1: ExTRI2; PMID 28125591
- RAF1: NTNU Curated; PMID 21784148
- REG1A (regenerating family member 1 alpha): GEREDB; PMID 9060590
- REN: ExTRI2; PMID 8312802
- RHOJ: ExTRI2; PMID 24777604
- RIPK1: ExTRI2; PMID 28582465
- RLN1: HTRI, TRRUST, DoRothEA_A; PMID 15149733
- RPS6KA5: NTNU Curated; PMID 23831393
- RRM2: ExTRI2; PMID 26715915
- RUNX3: ExTRI2; PMID 37224504
- SELE: ExTRI2; PMID 1279685
- SELL: ExTRI2; PMID 9236448
- SERPINA1: ExTRI2; PMID 27076634
- SERPINC1: ExTRI2; PMID 3476935
- SERPINE2: ExTRI2; PMID 28125591
- SGK2: ExTRI2; PMID 20926631
- SLC12A5: ExTRI2; PMID 35595036
- SLC14A2: NTNU Curated; PMID 11934695
- SLC19A2: ExTRI2, GOA; PMID 17081986, 21127044
- SLC27A5: ExTRI2; PMID 25061560
- SLC30A2: ExTRI2, NTNU Curated; PMID 20133611
- SLC37A4: NTNU Curated; PMID 14597389
- SLC38A3: ExTRI2; PMID 16954343
- SLC4A2: ExTRI2; PMID 18188457
- SLC5A1: ExTRI2, NTNU Curated; PMID 21222652
- SLC9A1: ExTRI2; PMID 29702262, 10504492
- SLIT3: ExTRI2; PMID 34996981
- SLITRK5: ExTRI2; PMID 35089926
- SLPI: ExTRI2, NTNU Curated; PMID 15464020, 22076618
- SOX9: ExTRI2; PMID 37566177
- SP3: NTNU Curated; PMID 23512717
- SP7: ExTRI2; PMID 37887278, 37508475
- SPP1: ExTRI2, TRRUST; PMID 11126367, 19131315, 32038649, 16204248
- SRD5A1: ExTRI2; PMID 37646011
- STK11: ExTRI2; PMID 22848740
- SULT2A1: ExTRI2; PMID 8894510
- TAC3 (tachykinin precursor 3): ExTRI2; PMID 28125591
- TAF15: ExTRI2; PMID 28291257
- TBC1D4: ExTRI2; PMID 19013499
- TBX21 (T-box transcription factor 21): ExTRI2; PMID 17215482
- TFAP2A: ExTRI2; PMID 25068083
- TGFB2: ExTRI2, GEREDB; PMID 7883868
- TGM2: ExTRI2; PMID 28477983
- THRSP: ExTRI2; PMID 2779580
- TLE1: ExTRI2; PMID 36711662
- TLL1: ExTRI2; PMID 16274839
- TNFSF13B: ExTRI2; PMID 29287794
- TRIM28: ExTRI2; PMID 35563440
- TSHB: ExTRI2; PMID 2903153
- TSPYL5: ExTRI2; PMID 28196872
- TTLL5 (tubulin tyrosine ligase like 5): ExTRI2; PMID 17116691
- VEGFD: HTRI; PMID 18199540
- WIPF3 (WAS/WASL interacting protein family member 3): ExTRI2; PMID 8839352
- WTAP: ExTRI2; PMID 27430156
- XIAP: ExTRI2; PMID 36353350
- YWHAE (tyrosine 3-monooxygenase/tryptophan 5-monooxygenase activation protein epsilon): ExTRI2; PMID 31929189
- ZAP70: ExTRI2; PMID 19906460
- ZFP36L2 (ZFP36 like 2 zinc finger CCCH-type): ExTRI2; PMID 23748442
- ZHX2: ExTRI2; PMID 21784148
